Regulon: SahR regulon
Species: Sphingopyxis alaskensis RB2256
Database: RegPrecise 3
Biological process: Methionine metabolism
Effector: S-adenosylhomocysteine
Regulator family: ArsR
Regulator locus tag: Sala_0034
Regulog: SahR - Sphingomonadales
Regulator type: Transcription factor
Regulation mode: repressor
Size: 6 genes in 3 operons
Method: comparative genomics reconstruction; positions are relative to the first gene's start codon

Regulated operons:
- metK. Site: ACATAAAGCTTCCTTTATAT at -39 (score 5.6). Genes: metK (Sala_3139): S-adenosylmethionine synthetase (EC 2.5.1.6).
- ahcY. Site: ATATAAAGAAAAGTTTATAT at -118 (score 6.1). Genes: ahcY (Sala_0163): Adenosylhomocysteinase (EC 3.3.1.1).
- sahR-metF-metH2-metH. Site: ATATAAAGAAAGCTTTATAT at -28 (score 6.3). Genes: sahR (Sala_0034): Transcriptional regulator of methionine metabolism, ArsR family; metF (Sala_0035): 5,10-methylenetetrahydrofolate reductase (EC 1.5.1.20); metH2 (Sala_0036): 5-methyltetrahydrofolate--homocysteine methyltransferase (EC 2.1.1.13); metH (Sala_0037): 5-methyltetrahydrofolate--homocysteine methyltransferase (EC 2.1.1.13).
